H2-M10.3
Organism: Mus musculus

Receptors in cell-cell communication lists:
- Cd8a (T-cell surface glycoprotein CD8 alpha chain): listed by CellChatDB v2; MHC-I signalling; cell-cell contact; KEGG: mmu04514
- Cd8b1: listed by CellChatDB v2; MHC-I signalling; cell-cell contact; KEGG: mmu04514